Reaction: Cholesterol-Ester-6,9-Octa + H2O = linoelaidic acid + cholesterol
Not balanced or not checked.
Compounds:
- Cholesterol-Ester-6,9-Octa (MNXM1092250; biggM:M01474)
- H2O (WATER; mnx:WATER), H2O, charge 0, SMILES [H]O[H]
- linoelaidic acid (MNXM1108070; chebi:75108), C18H32O2, charge 0, SMILES CCCCC/C=C/C/C=C/CCCCCCCC(=O)O
- cholesterol (MNXM726122; chebi:16113), C27H46O, charge 0, SMILES CC(C)CCC[C@@H](C)[C@H]1CC[C@H]2[C@@H]3CC=C4C[C@@H](O)CC[C@]4(C)[C@H]3CC[C@]12C

The same reaction in each source database:
- BiGG: H+ + Chsterol c + Linoelaidic acid (all trans C18:2) = H2O H2O + Cholesterol-Ester-6,9-Octa

Names: Steryl-Ester Acylhydrolase

Source identifiers: BiGG HMR_3703
MetaNetX MNXR158780
